A KEGG ortholog group

## Reactions catalysed
  4-Hydroxybenzoyl-CoA + Reduced ferredoxin <=> Benzoyl-CoA + Oxidized ferredoxin + H2O (R05316)

## Pathways
  Benzoate degradation (map00362)
  Aminobenzoate degradation (map00627)
  Metabolic pathways (map01100)
  Microbial metabolism in diverse environments (map01120)
  Degradation of aromatic compounds (map01220)

## Functional classification
  Enzymes > 1. Oxidoreductases > 1.1  Acting on the CH-OH group of donors > 1.1.7  With an iron-sulfur protein as acceptor > 1.1.7.1  4-hydroxybenzoyl-CoA reductase

This ortholog is 4-hydroxybenzoyl-CoA reductase subunit beta.
KEGG ortholog K04109
Symbol: hcrB, hbaD
EC: 1.1.7.1

## Cross-references
  GO: 0018525

## References
  Gibson J et al. 4-hydroxybenzoyl coenzyme A reductase (dehydroxylating) is required for anaerobic degradation of 4-hydroxybenzoate by Rhodopseudomonas palustris and shares features with molybdenum-containing hydroxylases. J Bacteriol 179:634-42 (1997) PMID:9006014
  Breese K and Fuchs G. 4-Hydroxybenzoyl-CoA reductase (dehydroxylating) from the denitrifying bacterium Thauera aromatica--prosthetic groups, electron donor, and genes of a member of the molybdenum-flavin-iron-sulfur proteins. Eur J Biochem 251:916-23 (1998) PMID:9490068
